OR12D3 (Homo sapiens): relations recorded in Comparative Toxicogenomics Database
Pathway Commons computed the links between genes from records about chemicals. Many just mean that two genes share a chemical or a treatment in the cited papers.

OR12D3 is affected by CGP 52608 [PMID 28238834]; benzo[a]pyrene [PMID 27901495]; crocidolite asbestos [PMID 17331233]; fulvestrant [PMID 31601247]; paracetamol [PMID 26690555]; sodium arsenite [PMID 29301061].
OR12D3 is in a complex with RORA.